# lethal(3)malignant brain tumor-like protein 2
KEGG ortholog K29250
Symbol: L3MBTL2

Pathways:
- Polycomb repressive complex (map03083)
- Homologous recombination (map03440)
